toxoflavin
Rattus norvegicus, Comparative Toxicogenomics Database, MeSH C009570

Effects on cell and tissue processes:
- toxoflavin results in increased negative regulation of cell population proliferation, in Kidney, Epithelial Cells, Cell Line (PMID 32522578)
- toxoflavin results in increased positive regulation of reactive oxygen species biosynthetic process, in Kidney, Epithelial Cells, Cell Line (PMID 32522578)
